Text mining of the figure suggests these Homo sapiens genes: SET, CAD, DHODH, UMPS

Caption: (A) Workflow of research design. (B) Pathway for de novo pyrimidine synthesis.
Paper: CAD/POLD2 gene expression is associated with poor overall survival and chemoresistance in bladder urothelial carcinoma. Kevin B. Givechian, et al. Oncotarget. 2018 Jul 3;9(51):29743-29752. PMC6049856, F1
Pathway figure: CAD/POLD2 gene expression is associated with poor overall survival and chemoresistance in bladder urothelial carcinoma
